Glycolysis in Synechococcus sp. (strain JA-3-3Ab) (Cyanobacteria bacterium Yellowstone A-Prime)

Class: Carbohydrate degradation

Sub-pathway: D-glyceraldehyde 3-phosphate and glycerone phosphate from D-glucose
Step 2 of 4: Glucose-6-phosphate isomerase, gene pgi (CYA_0387), UniProt Q2JX86, EC 5.3.1.9
  alpha-D-glucose 6-phosphate = beta-D-fructose 6-phosphate [RHEA:11816]
  Location: Cytoplasm
  Function: Catalyzes the reversible isomerization of glucose-6-phosphate to fructose-6-phosphate.
  Evidence for the pathway: by sequence model

Sub-pathway: D-glyceraldehyde 3-phosphate from glycerone phosphate
Step 1 of 1: Triosephosphate isomerase, gene tpiA (CYA_0398), UniProt Q2JX75, EC 5.3.1.1
  D-glyceraldehyde 3-phosphate = dihydroxyacetone phosphate [RHEA:18585]
  Location: Cytoplasm
  Function: Involved in the gluconeogenesis. Catalyzes stereospecifically the conversion of dihydroxyacetone phosphate (DHAP) to D-glyceraldehyde-3-phosphate (G3P).
  Evidence for the pathway: by sequence model

Sub-pathway: pyruvate from D-glyceraldehyde 3-phosphate
Step 2 of 5: Phosphoglycerate kinase, gene pgk (CYA_0315), UniProt Q2JXF0, EC 2.7.2.3
  (2R)-3-phosphoglycerate + ATP = (2R)-3-phospho-glyceroyl phosphate + ADP [RHEA:14801]
  Location: Cytoplasm
  Evidence for the pathway: by sequence model
Step 3 of 5: 2,3-bisphosphoglycerate-independent phosphoglycerate mutase, gene gpmI (CYA_2123), UniProt Q2JSV1, EC 5.4.2.12
  (2R)-2-phosphoglycerate = (2R)-3-phosphoglycerate [RHEA:15901]
  Cofactors: Mn(2+)
  Function: Catalyzes the interconversion of 2-phosphoglycerate and 3-phosphoglycerate.
  Evidence for the pathway: by sequence model
Step 4 of 5: Enolase, gene eno (CYA_2554), UniProt Q2JRS2, EC 4.2.1.11
  (2R)-2-phosphoglycerate = phosphoenolpyruvate + H2O [RHEA:10164]
  Cofactors: Mg(2+)
  Location: Cytoplasm. Secreted. Cell surface
  Function: Catalyzes the reversible conversion of 2-phosphoglycerate (2-PG) into phosphoenolpyruvate (PEP). It is essential for the degradation of carbohydrates via glycolysis.
  Evidence for the pathway: by sequence model
